A biosynthetic gene cluster
Organism: Nocardia sp. CS682 (NCBI taxon 1047172)
Biosynthetic class: PKS
Locus: MK153302.1, positions 1-13564
Annotation: completeness unknown, quality questionable, entry retired (Missing gene annotations).

References: PMID 30634706, doi:10.3390/molecules24020244

This cluster makes tetrahydroxynaphthalene, IBR-1, IBR-2, IBR-3 and 1 more (MIBiG BGC0002562).

Compounds
- tetrahydroxynaphthalene
- IBR-1: SMILES COC1=CC(O)=C2C(OC)=CC(OC)=CC2=C1; database ids npatlas:NPA032914
- IBR-2: SMILES COC1=CC(OC)=C2C(OC3O[C@@H](C)[C@H](O)[C@@H](O)[C@H]3O)=CC(OC)=CC2=C1; database ids npatlas:NPA032915
- IBR-3: SMILES COC1=CC(OC)=C2C(OC3O[C@@H](C)[C@H](O)[C@@H](O)[C@H]3OC)=CC(OC)=CC2=C1; database ids npatlas:NPA032916
- IBR-4: SMILES COC1=CC(OC)=C2C(OC)=CC(OC)=CC2=C1; database ids npatlas:NPA032917